taar13e (ZFIN:ZDB-GENE-041014-70)
Organism: Danio rerio
Type: Gene Ontology causal activity model

Annotated activities:
- taar13e has trace-amine receptor activity [PMID 26519734]